Organism: Homo sapiens

Regulation collected from pathway and interaction resources:
1. AR (Androgen receptor) regulates transcription of [this gene product] [HTRIdb; PMID 20610535]
2. Binding partners, no direction known: AP3B1 [HPRD, SPIKE; PMID 9182526, 16189514]

Intercellular roles and location: intracellular

Target: AP3S2
Identifier: P59780
Protein name: AP-3 complex subunit sigma-2